plant seed peroxygenase
EC 1.11.2.3
Class: Oxidoreductases > Acting on a peroxide as acceptor > Peroxygenases
Systematic name: substrate:hydroperoxide oxidoreductase (RH-hydroxylating or epoxidising)
Also called: plant peroxygenase; soybean peroxygenase

[Reaction]
R1H + R2OOH = R1OH + R2OH

[Reactions in KEGG]
(9Z)-Octadecenoic acid + Lipid hydroperoxide <=> 9,10-Epoxystearate + Alcohol (R09462)
18-Hydroxyoleate + Lipid hydroperoxide <=> 9,10-Epoxy-18-hydroxystearate + Alcohol (R09463)

[Substrates]
R1H; R2OOH

[Products]
R1OH; R2OH

[Pathways]
Cutin, suberine and wax biosynthesis (map00073)

[Comment]
A heme protein with calcium binding motif (caleosin-type). Enzymes of this type include membrane-bound proteins found in seeds of different plants. They catalyse the direct transfer of one oxygen atom from an organic hydroperoxide, which is reduced into its corresponding alcohol to a substrate which will be oxidized. Reactions catalysed include hydroxylation, epoxidation and sulfoxidation. Preferred substrate and co-substrate are unsaturated fatty acids and fatty acid hydroperoxides, respectively. Plant seed peroxygenase is involved in the synthesis of cutin.

[Orthologs]
peroxygenase (PXG, K17991): Arabidopsis AT1G23240, CLO4, AT1G70680, RD20, ATS1, AT5G29560, ATPXG2

[History]
EC 1.11.2.3 created 2011

[References]
Ishimaru A. Purification and characterization of solubilized peroxygenase from microsomes of  pea seeds. J Biol Chem 254:8427-33 (1979) PMID:468835
Blee E et al. Mechanism of reaction of fatty acid hydroperoxides with soybean peroxygenase. J Biol Chem 268:1708-15 (1993) PMID:8420948
Hamberg M and Hamberg G. Peroxygenase-Catalyzed Fatty Acid Epoxidation in Cereal Seeds (Sequential Oxidation of Linoleic Acid into 9(S),12(S),13(S)-Trihydroxy-10(E)-Octadecenoic Acid). Plant Physiol 110:807-815 (1996) PMID:12226220
Lequeu J et al. Formation of plant cuticle: evidence for the occurrence of the peroxygenase pathway. Plant J 36:155-64 (2003) PMID:14535881
Hanano A et al. Plant seed peroxygenase is an original heme-oxygenase with an EF-hand calcium binding motif. J Biol Chem 281:33140-51 (2006) PMID:16956885
